Organism: Pseudomonas aeruginosa PAO1
Source: PAMDB

## Proteins
Phosphatidate cytidylyltransferase (cdsA, PA3651); Glycerol-3-phosphate dehydrogenase [NAD(P)+] (gpsA, PA1614); probable phosphatidate cytidylyltransferase (PA2536)

## Metabolites
Hydrogen ion; coenzyme A; diphosphate; glycerone phosphate; sn-glycerol 3-phosphate; CTP

Pathway: CDP-diacylglycerol biosynthesis I (PWY-5667)